MNXR169688: reaction in the MetaNetX namespace

Reaction: reduced [NADPH--hemoprotein reductase] + ursodeoxycholate + O2 = oxidized [NADPH--hemoprotein reductase] + beta-muricholate + H2O
Not balanced or not checked.
Compounds:
- reduced [NADPH--hemoprotein reductase] (MNXM1090405; rheaG:11964)
- ursodeoxycholate (MNXM728837; chebi:78604), C24H39O4, charge -1, SMILES C[C@H](CCC(=O)[O-])[C@H]1CC[C@H]2[C@@H]3[C@@H](O)C[C@@H]4C[C@H](O)CC[C@]4(C)[C@H]3CC[C@]12C
- O2 (MNXM735438; chebi:15379), O2, charge 0, SMILES O=O
- oxidized [NADPH--hemoprotein reductase] (MNXM1090406; rheaG:11965)
- beta-muricholate (MNXM44153; chebi:134119), C24H39O5, charge -1, SMILES C[C@H](CCC(=O)[O-])[C@H]1CC[C@H]2[C@@H]3[C@@H](O)[C@@H](O)[C@@H]4C[C@H](O)CC[C@]4(C)[C@H]3CC[C@]12C
- H2O (WATER; mnx:WATER), H2O, charge 0, SMILES [H]O[H]

The same reaction in each source database:
- Rhea 51452: ursodeoxycholate + reduced [NADPH--hemoprotein reductase] + O2 = beta-muricholate + oxidized [NADPH--hemoprotein reductase] + H2O + H(+)
